EC 3.6.3.54: Cu+-exporting ATPase (BRENDA)
Reaction: ATP + H2O + Cu+[side 1] = ADP + phosphate + Cu+[side 2]
Class: Hydrolases > Acting on acid anhydrides > Acting on acid anhydrides to catalyse transmembrane movement of substances
Synonyms: Ag+/Cu+-ATPase, ATP7A, ATP7B, BsCopA, CopA, CopA1, CopA2, CopB, copper ATPase, copper export ATPase, copper P-type ATPase, copper transporter, copper-transporting ATPase, copper-transporting P-type ATPase, copper-transporting P-type-ATPase, CtrA2, CtrA3, Cu ATPase, Cu(+)-ATPase, Cu(I)-ATPase, Cu(I)-detoxifying P-type ATPase, Cu(I)-transporting ATPase, Cu(I)-transporting P-type ATPase, Cu+ transport ATPase, Cu+-ATPase, Cu+-transporting ATPase, Cu+-transporting P-type ATPase, CuTP, EcCopA, Menkes copper-transporting ATPase, P1B-ATPase, TM0317, Wilson disease protein